ATG16L2: pathway-derived functional interactions
Reactome functional interaction network. Organism: Homo sapiens.

- ATG16L2 inhibits (-) [inhibition, same complex, shared input] ATG12, ATG5.
- ATG16L2 inhibits (-) [inhibition] ATG16L1.